Organism: Homo sapiens

Complexes listed under this subunit:
[this subunit] x2 [PDB; PDB:2bdg, PDB:2bdh, PDB:4kga, PDB:6nvb, PDB:2bdi]

Subunit: KLK4